RHEA:13613: diphosphate--fructose-6-phosphate 1-phosphotransferase

Enzyme classification: EC 2.7.1.90, diphosphate--fructose-6-phosphate 1-phosphotransferase
Equation: beta-D-fructose 6-phosphate + diphosphate = beta-D-fructose 1,6-bisphosphate + phosphate + H(+)
Left side:
- beta-D-fructose 6-phosphate [β-D-fructofuranose 6-phosphate(2−)]: CHEBI:57634; formula C6H11O9P, charge -2; SMILES O=P([O-])([O-])OC[C@H]1O[C@](O)(CO)[C@@H](O)[C@@H]1O
- diphosphate [diphosphate(3−)]: CHEBI:33019; formula HO7P2, charge -3; SMILES O=P([O-])([O-])OP(=O)([O-])O
Right side:
- beta-D-fructose 1,6-bisphosphate [β-D-fructofuranose 1,6-bisphosphate(4−)]: CHEBI:32966; formula C6H10O12P2, charge -4; SMILES O=P([O-])([O-])OC[C@H]1O[C@](O)(COP(=O)([O-])[O-])[C@@H](O)[C@@H]1O
- phosphate [hydrogenphosphate]: CHEBI:43474; formula HO4P, charge -2; SMILES O=P([O-])([O-])O
- H(+) [hydron]: CHEBI:15378; formula H, charge 1; SMILES [H+]
Reaction SMILES (left to right): O=P([O-])([O-])OC[C@H]1O[C@](O)(CO)[C@@H](O)[C@@H]1O.O=P([O-])([O-])OP(=O)([O-])O>>O=P([O-])([O-])OC[C@H]1O[C@](O)(COP(=O)([O-])[O-])[C@@H](O)[C@@H]1O.O=P([O-])([O-])O.[H+]
Status: approved, chemically balanced.
Gene Ontology function: GO:0047334 diphosphate-fructose-6-phosphate 1-phosphotransferase activity
Cross-references: MetaCyc 2.7.1.90-RXN; KEGG R00764

Enzymes curated in Swiss-Prot (28 proteins, 25 organisms):
- Amycolatopsis methanolica: pfp, Pyrophosphate--fructose 6-phosphate 1-phosphotransferase (Q59126; experimental; PMID:7961441)
- Borreliella burgdorferi (strain ATCC 35210 / DSM 4680 / CIP 102532 / B31) (Borrelia burgdorferi): pfp, Pyrophosphate--fructose 6-phosphate 1-phosphotransferase (P70826; experimental; PMID:10545221)
- Entamoeba histolytica (strain ATCC 30459 / HM-1:IMSS / ABRM): EHI_000730, Pyrophosphate--fructose 6-phosphate 1-phosphotransferase (C4LZC2; experimental; PMID:178659, PMID:4372217, PMID:9445396)
- Giardia intestinalis (strain ATCC 50803 / WB clone C6) (Giardia lamblia): GL50803_14993, Pyrophosphate--fructose 6-phosphate 1-phosphotransferase (E2RU81; experimental; PMID:7663168, PMID:8577346)
- Halomonas elongata (strain ATCC 33173 / DSM 2581 / NBRC 15536 / NCIMB 2198 / 1H9): pfp, Pyrophosphate--fructose 6-phosphate 1-phosphotransferase (E1VB09; experimental; PMID:28081159)
- Methylococcus capsulatus (strain ATCC 33009 / NCIMB 11132 / Bath): pfp, Pyrophosphate--fructose 6-phosphate 1-phosphotransferase (Q609I3; experimental; PMID:19054082)
- Methylomonas methanica: pfp, Pyrophosphate--fructose 6-phosphate 1-phosphotransferase (Q3KSV5; experimental; PMID:16480155)
- Methylotuvimicrobium alcaliphilum (strain DSM 19304 / NCIMB 14124 / VKM B-2133 / 20Z) (Methylomicrobium alcaliphilum): pfp, Pyrophosphate--fructose 6-phosphate 1-phosphotransferase (G4STG9; experimental; PMID:20868748)
- Naegleria fowleri (Brain eating amoeba): Pyrophosphate--fructose 6-phosphate 1-phosphotransferase (Q27705; experimental; PMID:8391256)
- Porphyromonas gingivalis (Bacteroides gingivalis): pfp, Pyrophosphate--fructose 6-phosphate 1-phosphotransferase (Q9FAF8; experimental; PMID:11886747)
- Propionibacterium freudenreichii subsp. shermanii (strain ATCC 9614 / DSM 4902 / CIP 103027 / NCIMB 8099 / CIRM-BIA1): pfp, Pyrophosphate--fructose 6-phosphate 1-phosphotransferase (P29495; experimental; PMID:171261)
- Rhodospirillum rubrum (strain ATCC 11170 / ATH 1.1.1 / DSM 467 / LMG 4362 / NCIMB 8255 / S1): pfp, Pyrophosphate--fructose 6-phosphate 1-phosphotransferase (Q2RNU4; experimental; PMID:6446207)
- Thermoproteus tenax (strain ATCC 35583 / DSM 2078 / JCM 9277 / NBRC 100435 / Kra 1): pfp, Pyrophosphate--fructose 6-phosphate 1-phosphotransferase (G4RK16; experimental; PMID:9555897)
- Thermotoga maritima (strain ATCC 43589 / DSM 3109 / JCM 10099 / NBRC 100826 / MSB8): pfp, Pyrophosphate--fructose 6-phosphate 1-phosphotransferase (Q9WYC5; experimental; PMID:11133978)
- Treponema pallidum (strain DSM 117211 / Nichols): pfp, Pyrophosphate--fructose 6-phosphate 1-phosphotransferase (O83553; experimental; PMID:11164318)
- Trichomonas vaginalis (strain ATCC PRA-98 / G3): pfk2, Pyrophosphate--fructose 6-phosphate 1-phosphotransferase 2 (A2E9H3; experimental; PMID:2558319); pfk3, Pyrophosphate--fructose 6-phosphate 1-phosphotransferase 3 (A2EF58; experimental; PMID:2558319); Pfk1, Pyrophosphate--fructose 6-phosphate 1-phosphotransferase 1 (O61068; experimental; PMID:2558319)
- Winmispira thermophila (strain ATCC 49972 / DSM 6192 / RI 19.B1) (Spirochaeta thermophila): pfp, Pyrophosphate--fructose 6-phosphate 1-phosphotransferase (Q9EZ02; experimental; PMID:10591850)
- Xanthomonas campestris pv. campestris (strain B100): pfp, Pyrophosphate--fructose 6-phosphate 1-phosphotransferase (B0RP51; experimental; PMID:24508689)
- Amycolatopsis mediterranei (strain S699) (Nocardia mediterranei): pfp, Pyrophosphate--fructose 6-phosphate 1-phosphotransferase (Q9AGC0; by sequence model)
- Arabidopsis thaliana (Mouse-ear cress): PFP-BETA2, Pyrophosphate--fructose 6-phosphate 1-phosphotransferase subunit beta 2 (F4JGR5; by sequence model); PFP-BETA1, Pyrophosphate--fructose 6-phosphate 1-phosphotransferase subunit beta 1 (Q8W4M5; by sequence model)
- Dictyoglomus thermophilum: pfp, Pyrophosphate--fructose 6-phosphate 1-phosphotransferase (Q9KH71; by sequence model)
- Mastigamoeba balamuthi (Phreatamoeba balamuthi): Pyrophosphate--fructose 6-phosphate 1-phosphotransferase (Q9NGP6; by sequence model)
- Ricinus communis (Castor bean): PFP-BETA, Pyrophosphate--fructose 6-phosphate 1-phosphotransferase subunit beta (Q41141; by sequence model)
- Solanum tuberosum (Potato): PFP-BETA, Pyrophosphate--fructose 6-phosphate 1-phosphotransferase subunit beta (P21343; by sequence model)
- Streptomyces coelicolor (strain ATCC BAA-471 / A3(2) / M145): pfkA1, Pyrophosphate--fructose 6-phosphate 1-phosphotransferase (O08333; by sequence model)

Literature: PMID:178659, PMID:4372217
